Antioxidants
Cyprinus carpio, Comparative Toxicogenomics Database, MeSH D000975

Effects on cell and tissue processes:
- [4,4'-bisphenol F results in decreased cell redox homeostasis] which results in decreased abundance of Antioxidants, in Liver (PMID 29705641)
- [bisphenol A affects cell redox homeostasis] which results in increased abundance of Antioxidants, in Head Kidney, Macrophages, Cells, Cultured (PMID 29261303)
- [bisphenol A results in decreased cell redox homeostasis] which results in decreased abundance of Antioxidants, in Liver (PMID 29705641)
- [bisphenol S affects cell redox homeostasis] which results in increased abundance of Antioxidants, in Head Kidney, Macrophages, Cells, Cultured (PMID 29261303)
- [Chlorpyrifos results in decreased cell redox homeostasis] which results in decreased abundance of Antioxidants, in Gills (PMID 30176333)
- [[Amitriptyline co-treated with Fluoxetine co-treated with Mianserin] results in decreased positive regulation of response to oxidative stress] which results in decreased abundance of Antioxidants, in Macrophages, Cells, Cultured (PMID 28263824)
- [Amitriptyline results in decreased positive regulation of response to oxidative stress] which results in decreased abundance of Antioxidants, in Macrophages, Cells, Cultured (PMID 28263824)
- [Fluoxetine results in decreased positive regulation of response to oxidative stress] which results in decreased abundance of Antioxidants, in Macrophages, Cells, Cultured (PMID 28263824)
- [Mianserin results in decreased positive regulation of response to oxidative stress] which results in decreased abundance of Antioxidants, in Macrophages, Cells, Cultured (PMID 28263824)
